OptFlux repository model iTZ479: Threonine Metabolism
Organism: Thermotoga maritima MSB8
8 reactions and 8 genes.

- L-Aspartate + ATP <-> 4-Phospho-L-aspartate + ADP in the cytoplasm. aspartate kinase (EC 2.7.2.4), encoded by TM_1518 or TM_0547.
- L-Aspartate 4-semialdehyde + NADP+ + Phosphate <-> 4-Phospho-L-aspartate + H+ + NADPH in the cytoplasm. aspartate-semialdehyde dehydrogenase (EC 1.2.1.11), encoded by TM_1523.
- L-Homoserine + NADP+ <-> L-Aspartate 4-semialdehyde + H+ + NADPH in the cytoplasm. homoserine dehydrogenase (NADPH) (EC 1.1.1.3), encoded by TM_0547.
- ATP + L-Homoserine -> ADP + H+ + O-Phospho-L-homoserine in the cytoplasm. homoserine kinase (EC 2.7.1.39), encoded by TM_0545.
- H2O + O-Phospho-L-homoserine -> Phosphate + L-Threonine in the cytoplasm. threonine synthase (EC 4.2.3.1), encoded by TM_0546.
- L-Threonine -> 2-Oxobutanoate + Ammonium in the cytoplasm. L-threonine deaminase (EC 4.3.1.19), encoded by TM_0356.
- ATP + L-Threonine + tRNA(Thr) -> AMP + Diphosphate + L-Threonyl-tRNA(Thr) in the cytoplasm. Threonyl-tRNA synthetase (EC 6.1.1.3), encoded by TM_0740.
- L-Allo-threonine <-> Acetaldehyde + Glycine in the cytoplasm. L-allo-Threonine Aldolase, encoded by TM_1744.

Genes: TM_1523, TM_1518, TM_0547, TM_0545, TM_1744, TM_0356, TM_0546, TM_0740